Reaction catalysed:
- zeatin + O-acetyl-L-serine = L-lupinate + acetate + H(+)
Rhea reactions: zeatin + O-acetyl-L-serine = L-lupinate + acetate + H(+) (RHEA:17333)

This is EC 2.5.1.50, zeatin 9-aminocarboxyethyltransferase.
Other names: beta-(9-cytokinin)alanine synthase; beta-(9-cytokinin)-alanine synthase; lupinate synthetase; lupinic acid synthase; lupinic acid synthetase; O-acetyl-L-serine acetate-lyase (adding N(6)-substituted adenine)
Class: Transferases (EC 2.-.-.-) > Transferring alkyl or aryl groups, other than methyl groups (EC 2.5.-.-) > Transferring alkyl or aryl groups, other than methyl groups (EC 2.5.1.-)
Comments:
- The enzyme acts not only on zeatin but also on other N(6)-substituted adenines.
- The reaction destroys their cytokinin activity and forms the corresponding 3-(adenin-9-yl)-L-alanine.
- Formerly EC 4.2.99.13.
